MNXR161543: Phospholipid: diacylglycerol acyltransferase (18:2(9Z,12Z)/20:5(5Z,8Z,11Z,14Z,17Z)/18:3(6Z,9Z,12Z))

Reaction: 1,2-Diacyl-sn-glycerol(18:2(9Z,12Z)/20:5(5Z,8Z,11Z,14Z,17Z)) (MNXM1091559) + Phosphatidylethanolamine(18:2(9Z,12Z)/18:3(6Z,9Z,12Z)) (MNXM1093894) = 1-18:2(9Z,12Z)-2-lysophosphatidylethanolamine (MNXM1091656) + Triacylglycerol (18:2(9Z,12Z)/20:5(5Z,8Z,11Z,14Z,17Z)/18:3(6Z,9Z,12Z)) (MNXM1094224)
Not balanced or not checked.
Compounds:
- 1,2-Diacyl-sn-glycerol(18:2(9Z,12Z)/20:5(5Z,8Z,11Z,14Z,17Z)) (MNXM1091559; biggM:12dgr182n6205n3)
- Phosphatidylethanolamine(18:2(9Z,12Z)/18:3(6Z,9Z,12Z)) (MNXM1093894; biggM:pe182n6183n6)
- 1-18:2(9Z,12Z)-2-lysophosphatidylethanolamine (MNXM1091656; biggM:1agpe182)
- Triacylglycerol (18:2(9Z,12Z)/20:5(5Z,8Z,11Z,14Z,17Z)/18:3(6Z,9Z,12Z)) (MNXM1094224; biggM:tag182n6205n3183n6)

The same reaction in each source database:
- BiGG PLDAGAT_LNA_EPA_GLNA_PE_13_c (Phospholipid: diacylglycerol acyltransferase (18:2(9Z,12Z)/20:5(5Z,8Z,11Z,14Z,17Z)/18:3(6Z,9Z,12Z))): 1-18:2(9Z,12Z)-2-lysophosphatidylethanolamine + Triacylglycerol (18:2(9Z,12Z)/20:5(5Z,8Z,11Z,14Z,17Z)/18:3(6Z,9Z,12Z)) = 1,2-Diacyl-sn-glycerol(18:2(9Z,12Z)/20:5(5Z,8Z,11Z,14Z,17Z)) + Phosphatidylethanolamine(18:2(9Z,12Z)/18:3(6Z,9Z,12Z))
